Organism: Homo sapiens

Complexes listed under this subunit:
- Dopamine_byDDC_and_SLC6A3: [this subunit], SLC6A3 [CellChatDB, CellPhoneDB]
- Dopamine_byDDC_and_SLC18A1: [this subunit], SLC18A1 [CellChatDB, CellPhoneDB]
- SerotoninDopamin_byDDC: [this subunit] x2 [CellChatDB, CellPhoneDB, PDB; PDB:3rbf, PDB:3rbl, PDB:3rch]

Subunit: DDC